# cediranib
Type: synthetic organic

Targets:
colony stimulating factor 1 receptor [CSF1R] (inhibitor, inhibition; pIC50 7.0; human; PMID 15899831)
fms related receptor tyrosine kinase 1 [FLT1] (inhibitor, inhibition; pIC50 8.3; human; PMID 15899831)
fms related receptor tyrosine kinase 3 [FLT3] (inhibitor, inhibition; pIC50 6.0; human; PMID 15899831)
fms related receptor tyrosine kinase 4 [FLT4] (inhibitor, inhibition; pIC50 8.5; human; PMID 15899831)
kinase insert domain receptor [KDR] (inhibitor, inhibition; pIC50 9.0; human; PMID 15899831)
kinase insert domain receptor [KDR] (inhibitor, inhibition; pKd 9.0; human; PMID 22037378)
KIT proto-oncogene, receptor tyrosine kinase [KIT] (inhibitor, inhibition; pIC50 8.5; human; PMID 15899831)
platelet derived growth factor receptor alpha [PDGFRA] (inhibitor, inhibition; pIC50 7.4; human; PMID 15899831)
platelet derived growth factor receptor beta [PDGFRB] (inhibitor, inhibition; pIC50 8.3; human; PMID 15899831)